One subsystem of Koduru2022 - Lactobacillus casei subsp. casei ATCC 393 (BioModels MODEL2210190001), a genome-scale metabolic model of Lacticaseibacillus casei: 48 reactions and 55 genes.

1. 2',3'-Cyclic UMP 3'-nucleotidohydrolase, EC 3.1.4.16
   2(dash) 3(dash) Cyclic UMP + H2O <=> 3(dash)-UMP + H+  (cytoplasm)
   Genes: COBRAProtein29 [LBCZ_RS06330]

2. 2',3'-Cyclic CMP 3'-nucleotidohydrolase, EC 3.1.4.16
   2(dash) 3(dash) Cyclic CMP + H2O <=> 3(dash)-CMP + H+  (cytoplasm)
   Genes: COBRAProtein29 [LBCZ_RS06330]

3. 2',3'-Cyclic AMP 3'-nucleotidohydrolase, EC 3.1.4.16
   2(dash) 3(dash) Cyclic AMP + H2O <=> 3(dash)-AMP + H+  (cytoplasm)
   Genes: COBRAProtein29 [LBCZ_RS06330]

4. 2',3'-Cyclic GMP 3'-nucleotidohydrolase, EC 3.1.4.16
   2(dash) 3(dash) Cyclic GMP + H2O <=> 3(dash)-GMP + H+  (cytoplasm)
   Genes: COBRAProtein29 [LBCZ_RS06330]

5. Acetoacetate carboxy-lyase (acetone-forming), EC 4.1.1.4
   Acetoacetate => Acetone + CO2  (cytoplasm)
   Genes: COBRAProtein42 [LBCZ_RS02570]

6. ADP-ribose diphosphatase, EC 3.6.1.13
   ADPribose + H2O => AMP + 2 H+ + alpha-D-Ribose 5-phosphate  (cytoplasm)
   Genes: COBRAProtein75 [LBCZ_RS05990] or COBRAProtein74 [LBCZ_RS04070] or COBRAProtein76 [LBCZ_RS06715] or COBRAProtein73 [LBCZ_RS00240] or COBRAProtein77 [LBCZ_RS13265]

7. pseudouridylate synthase, EC 4.2.1.70
   alpha-D-Ribose 5-phosphate + Uracil => H2O + Pseudouridine 5'-phosphate  (cytoplasm)
   Genes: COBRAProtein490 [LBCZ_RS04060] or COBRAProtein494 [LBCZ_RS07435] or COBRAProtein491 [LBCZ_RS04130] or COBRAProtein493 [LBCZ_RS06790] or COBRAProtein495 [LBCZ_RS08295] or COBRAProtein496 [LBCZ_RS11685] or COBRAProtein492 [LBCZ_RS06390]

8. Asparaginyl-tRNA hydrolase, EC 3.1.1.29
   L-Asparaginyl-tRNA(Asn) + H2O => L-Asparagine + 2 H+ + tRNA(Asp)  (cytoplasm)
   Genes: COBRAProtein107 [LBCZ_RS12050]

9. catalase, EC 1.11.1.6
   2 Hydrogen peroxide => 2 H2O + O2  (cytoplasm)
   Genes: COBRAProtein130 [LBCZ_RS12665]

10. ferrocytochrome-c:hydrogen-peroxide oxidoreductase, EC 1.11.1.5
   2 Ferrocytochrome_c + Hydrogen peroxide + 2 H+ <=> 2 Ferricytochrome_c + 2 H2O  (cytoplasm)
   Genes: COBRAProtein133 [LBCZ_RS02695]

11. 4-(cytidine 5'-diphospho)-2-C-methyl-D-erythritol kinase, EC 2.7.1.148
   4-(cytidine 5'-diphospho)-2-C-methyl-D-erythritol + ATP => 2-phospho-4-(cytidine 5'-diphospho)-2-C-methyl-D-erythritol + ADP + H+  (cytoplasm)
   Genes: COBRAProtein134 [LBCZ_RS12235]

12. D-Alanine:poly(ribitol phosphate) ligase (AMP-forming), EC 6.1.1.13
   D-Alanine + ATP + poly(ribitol phosphate) => O-D-alanyl-poly(ribitol phosphate) + AMP + Diphosphate  (cytoplasm)
   Genes: (COBRAProtein175 [LBCZ_RS02920] or COBRAProtein177 [LBCZ_RS02930]) and COBRAProtein175 [LBCZ_RS02920] Closed in the default model.

13. exopolyphosphatase, EC 3.6.1.11
   H2O + Polyphosphate => 2 H+ + Phosphate  (cytoplasm)
   Genes: COBRAProtein208 [LBCZ_RS12365] or COBRAProtein209 [LBCZ_RS12375]

14. carbonate dehydratase (HCO3 equilibration reaction), EC 4.2.1.1
   CO2 + H2O <=> H+ + Bicarbonate  (cytoplasm)
   Genes: COBRAProtein337 [LBCZ_RS02205]

15. myo-inositol 1-phosphatase, EC 3.1.3.25
   H2O + 1D-myo-Inositol 1-phosphate => myo-Inositol + Phosphate  (cytoplasm)
   Genes: COBRAProtein399 [LBCZ_RS06110]

16. MoaD:cysteine sulfur transferase
   MPT synthase small subunit MoaD + ATP + L-Cysteine + H2O => MPT synthase sulfurylated small subunit (MoaD-SH) + AMP + Diphosphate + L-Serine  (cytoplasm)
   Genes: (COBRAProtein407 [LBCZ_RS05800] and COBRAProtein406 [LBCZ_RS05795]) or (COBRAProtein409 [LBCZ_RS06010] and COBRAProtein408 [LBCZ_RS06005])

17. nh4 Dissociation extracellular
   Ammonium => H+ + Ammonia  (extracellular) Closed in the default model.

18. NADH oxidase (H2O2 forming), EC 1.6.3.3
   H+ + NADH + O2 => Hydrogen peroxide + NAD+  (cytoplasm)
   Genes: COBRAProtein423 [LBCZ_RS01115]

19. NADH oxidase (H2O forming), EC 1.6.3.3
   2 H+ + 2 NADH + O2 => 2 H2O + 2 NAD+  (cytoplasm)
   Genes: COBRAProtein423 [LBCZ_RS01115]

20. 2-nitropropane dioxygenase, EC 1.13.11.32
   2 2-Nitropropane + O2 => 2 Acetone + 2 H+ + 2 Nitrite  (cytoplasm)
   Genes: COBRAProtein206 [LBCZ_RS09795]

21. NADH peroxidase, EC 1.11.1.1
   Hydrogen peroxide + H+ + NADH => 2 H2O + NAD+  (cytoplasm)
   Genes: COBRAProtein424 [LBCZ_RS01310]

22. phosphoglycolate phosphatase, EC 3.1.3.18
   2-Phosphoglycolate + H2O => Glycolate + Phosphate  (cytoplasm)
   Genes: COBRAProtein453 [LBCZ_RS02405]

23. inorganic diphosphatase, EC 3.6.1.1
   H2O + Diphosphate => H+ + 2 Phosphate  (cytoplasm)
   Genes: COBRAProtein471 [LBCZ_RS06610]

24. polyphosphate kinase, EC 2.7.4.1
   ATP + Diphosphate => ADP + Inorganic triphosphate  (cytoplasm)
   Genes: COBRAProtein474 [LBCZ_RS12370]

25. thioredoxin reductase (NADPH), EC 1.8.1.9
   H+ + NADPH + Oxidized thioredoxin => NADP+ + Reduced thioredoxin  (cytoplasm)
   Genes: COBRAProtein541 [LBCZ_RS03075] or COBRAProtein542 [LBCZ_RS04355]

26. Ferredoxin reductase (NADPH), EC 1.8.1.2
   2 Oxidized ferredoxin + H+ + NADPH <=> 2 Reduced ferredoxin + NADP+  (cytoplasm)
   Genes: COBRAProtein541 [LBCZ_RS03075]

27. cysteine desulfurase, EC 2.8.1.7
   L-Cysteine + [2Fe-1S] desulfurated iron-sulfur cluster => L-Alanine + [2Fe-2S] iron-sulfur cluster  (cytoplasm)
   Genes: COBRAProtein406 [LBCZ_RS05795] or COBRAProtein408 [LBCZ_RS06005] or COBRAProtein580 [LBCZ_RS05525]

28. aryl-alcohol dehydrogenase, EC 1.1.1.90
   H+ + NADH + Phenylacetaldehyde <=> NAD+ + Phenylethyl alcohol  (cytoplasm)
   Genes: COBRAProtein596 [LBCZ_RS12525] or COBRAProtein597 [LBCZ_RS13290]

29. acylphosphatase, EC 3.6.1.7
   3-Phospho-D-glyceroyl phosphate + H2O => 3-Phospho-D-glycerate + H+ + Phosphate  (cytoplasm)
   Genes: COBRAProtein66 [LBCZ_RS07975]

30. alcohol dehydrogenase (glycerol), EC 1.1.1.1
   D-Glyceraldehyde + H+ + NADH <=> Glycerol + NAD+  (cytoplasm)
   Genes: COBRAProtein44 [LBCZ_RS02830]

31. carboxylic acid dissociation, EC 4.2.1.1
   CO2 + H2O <=> Carbonic acid  (cytoplasm)
   Genes: COBRAProtein337 [LBCZ_RS02205]

32. hydrolysis of Leucylleucine in the small intestine for cellular uptake, EC 3.4.11.1
   H2O + Leucylleucine <=> 2 L-Leucine  (cytoplasm)
   Genes: COBRAProtein598 [LBCZ_RS10845]

33. UDPglucose:poly(glycerol-phosphate) alpha-D-glucosyltransferase, EC 2.4.1.52
   glycp + UDPglucose <=> gglycp + H+ + UDP  (cytoplasm)
   Genes: COBRAProtein628 [LBCZ_RS10590] or COBRAProtein627 [LBCZ_RS10585]

34. Acyl CoA hydrolase
   c11mdd2coa + H2O <=> c11mdd2ena + CoA  (cytoplasm)
   Genes: COBRAProtein634 [LBCZ_RS09080]

35. aldehyde dehydrogenase (D-glyceraldehyde, NAD), EC 1.2.1.3
   D-Glyceraldehyde + H2O + NAD+ => (R)-Glycerate + 2 H+ + NADH  (cytoplasm)
   Genes: COBRAProtein530 [LBCZ_RS10595]

36. Acetamide amidohydrolase, EC 3.5.1.4
   Acetamide + H2O => Acetate + Ammonium  (cytoplasm)
   Genes: COBRAProtein637 [LBCZ_RS14035]

37. Choline dehydrogenase, EC 1.1.99.1
   Choline + NAD+ <=> Betaine aldehyde + H+ + NADH  (cytoplasm)
   Genes: COBRAProtein44 [LBCZ_RS02830]

38. cobyrinate L glutamine amido ligase ADP forming, EC 6.3.5.11
   2 ATP + Cobyrinate + 2 L-Glutamine + 2 H2O <=> 2 ADP + Cob(II)yrinate a,c diamide + 2 L-Glutamate + 2 H+ + 2 Phosphate  (cytoplasm)
   Genes: COBRAProtein642 [LBCZ_RS09960]

39. ferroxidase, EC 1.16.3.1
   4 Fe2 + 4 H+ + O2 => 4 Fe3 + 2 H2O  (cytoplasm)
   Genes: COBRAProtein648 [LBCZ_RS11380]

40. galactarate hydro lyase 5 dehydro 4 deoxy D glucarate forming, EC 4.2.1.42
   D-Galactarate => 5-Dehydro-4-deoxy-D-glucarate + H2O  (cytoplasm)
   Genes: COBRAProtein535 [LBCZ_RS09425]

41. hydroxypyruvate carboxy lyase glycolaldehyde forming, EC 4.1.1.40
   H+ + Hydroxypyruvate <=> CO2 + Glycolaldehyde  (cytoplasm)
   Genes: COBRAProtein39 [LBCZ_RS05665]

42. ATP D ribose 5 phosphate 1 phosphotransferase, EC 2.7.4.23
   ATP + alpha-D-Ribose 1-phosphate <=> ADP + H+ + D-Ribose 1,5-bisphosphate  (cytoplasm)
   Genes: COBRAProtein203 [LBCZ_RS05385]

43. lactaldehyde dehydrogenase, EC 1.2.1.21
   H2O + L-Lactaldehyde + NAD+ <=> 2 H+ + L-Lactate + NADH  (cytoplasm)

44. 2-dehydro-3-deoxygluconokinase, EC 2.7.1.45
   2-Dehydro-3-deoxy-D-galactonate + ATP => 2-Dehydro-3-deoxy-D-galactonate 6-phosphate + ADP + H+  (cytoplasm)
   Genes: COBRAProtein182 [LBCZ_RS13125]

45. 2 dehydro 3 deoxy phosphogluconate aldolase, EC 4.1.2.25
   2-Dehydro-3-deoxy-D-galactonate 6-phosphate => Glyceraldehyde 3-phosphate + Pyruvate  (cytoplasm)
   Genes: COBRAProtein655 [LBCZ_RS12780]

46. 2 dehydro 3 deoxy phosphogluconate aldolase, EC 4.1.2.14
   2-Dehydro-3-deoxy-D-gluconate 6-phosphate => Glyceraldehyde 3-phosphate + Pyruvate  (cytoplasm)
   Genes: COBRAProtein655 [LBCZ_RS12780]

47. cysteine desulfurase / selenocysteine lyase, EC 4.4.1.16
   H+ + Pyridoxine phosphate + Selenocysteine => L-Alanine + Pyridoxal 5'-phosphate + Selenide  (cytoplasm)
   Genes: COBRAProtein580 [LBCZ_RS05525]

48. O3 acetyl L serine thiosulfate 2 amino 2 carboxyethyltransferase reducing L cysteine forming, EC 2.5.1.47
   O-Acetyl-L-serine + Selenide => Acetate + Selenocysteine  (cytoplasm)
   Genes: COBRAProtein639 [LBCZ_RS01680]

Genes: COBRAProtein29, COBRAProtein42, COBRAProtein75, COBRAProtein74, COBRAProtein76, COBRAProtein73, COBRAProtein77, COBRAProtein107, COBRAProtein130, COBRAProtein133, COBRAProtein134, COBRAProtein175, COBRAProtein177, COBRAProtein208, COBRAProtein209, COBRAProtein337, COBRAProtein399, COBRAProtein407, COBRAProtein406, COBRAProtein409, COBRAProtein408, COBRAProtein423, COBRAProtein206, COBRAProtein424, COBRAProtein453, COBRAProtein471, COBRAProtein474, COBRAProtein490, COBRAProtein494, COBRAProtein491, COBRAProtein493, COBRAProtein495, COBRAProtein496, COBRAProtein492, COBRAProtein541, COBRAProtein542, COBRAProtein580, COBRAProtein596, COBRAProtein597, COBRAProtein66, COBRAProtein44, COBRAProtein598, COBRAProtein628, COBRAProtein627, COBRAProtein634, COBRAProtein530, COBRAProtein637, COBRAProtein639, COBRAProtein642, COBRAProtein648, COBRAProtein535, COBRAProtein39, COBRAProtein203, COBRAProtein655, COBRAProtein182

Subsystem: Not in pathways